Curated chemical-gene interactions, Comparative Toxicogenomics Database
Organism: Rattus norvegicus

The compound results in decreased secretion of protein:
- Tnf (PMID 8598465)

Effects on cell and tissue processes:
- the compound inhibits the reaction [p-Methoxy-N-methylphenethylamine results in increased histamine secretion mediated by immunoglobulin], in Peritoneum, Mast Cells (PMID 10952030)

Compound: Sulfapyridine (MeSH D013427)
